Isotope-Assisted Metabolic Flux Analysis: A Powerful Technique to Gain New Insights into the Human Metabolome in Health and Disease
Isotope-Assisted Metabolic Flux Analysis: A Powerful Technique to Gain New Insights into the Human Metabolome in Health and Disease. Bilal Moiz, et al. Metabolites. 2022 Nov;12(11):1066. PMC9694183, F4

Tracer compositions should be scrutinized to optimize information for pathways of interest. The example displays a simple glycolytic pathway in which we assume that reactions only flow in the forward direction. Uniformly labeled glucose results in identical isotopomers from the PPP (purple box) and glycolysis. Using a combination of 50% fully labeled glucose with 50% unlabeled glucose can better inform PPP fluxes, as the complex atom rearrangement in the PPP leads to M+1, M+2, M+4, and M+5 isotopomers (shown in red box). The percent composition of these isotopomers can be used to determine flux activity at the PPP branchpoints. A more direct option is to use [1,2-13C2] glucose, which generates an M+1 isotopomer after entering the PPP by being metabolizing into R5P that is further metabolized into M+1 F6P and G3P. In contrast, the glucose that is directly metabolized into F6P generates M+2 isotopomers. Therefore, the ratio of M+1 and M+2 isotopomers in metabolites such as F6P and G3P, as well as derivatives such as lactate and pyruvate, can be compared to determine relative activity at the PPP branchpoint. Red = carbons that pass through the PPP; black = carbons that pass through the main glycolytic pathway. The red, dashed boxed encompasses isotopomers that can only be formed after passing through the PPP. Abbreviations: glucose-6-phosphate (G6P), ribose-5-phosphate (R5P), fructose-6-phosphate (F6P), glyceraldehyde-3-phosphate (G3P), pentose phosphate pathway (PPP).
